Glutamic Acid
Gallus gallus, Comparative Toxicogenomics Database, MeSH D018698

Effects on cell and tissue processes:
- [[Sodium Selenite results in increased abundance of Selenium] which affects amino acid metabolic process] which results in increased abundance of Glutamic Acid, in Ovum (PMID 36435000)
- (3R)-((2,3-dihydro-5-methyl-3-((4-morpholinyl)methyl)pyrrolo-(1,2,3-de)-1,4-benzoxazin-6-yl)(1-naphthalenyl))methanone inhibits the reaction [Glutamic Acid affects cellular calcium ion homeostasis], in Embryo, Nonmammalian, Retina, Cells, Cultured (PMID 30838518)
- Glutamic Acid affects cellular calcium ion homeostasis, in Embryo, Nonmammalian, Retina, Cells, Cultured (PMID 30838518)
- Glutamic Acid promotes the reaction [Persistent Organic Pollutants results in increased glutathione metabolic process], in Cerebellum, Interneurons, Cells, Cultured (PMID 33497742)
- Glutamic Acid promotes the reaction [[Persistent Organic Pollutants results in increased glutathione metabolic process] which results in decreased abundance of Glutathione], in Cerebellum, Interneurons, Cells, Cultured (PMID 33497742)
- Glutamic Acid results in increased glutathione metabolic process, in Cerebellum, Interneurons, Cells, Cultured (PMID 33497742)
- [Glutamic Acid results in increased glutathione metabolic process] which results in decreased abundance of Glutathione, in Cerebellum, Interneurons, Cells, Cultured (PMID 33497742)
- perfluorooctane sulfonic acid promotes the reaction [Glutamic Acid results in increased glutathione metabolic process], in Cerebellum, Interneurons, Cells, Cultured (PMID 33497742)
- perfluorooctane sulfonic acid promotes the reaction [[Glutamic Acid results in increased glutathione metabolic process] which results in decreased abundance of Glutathione], in Cerebellum, Interneurons, Cells, Cultured (PMID 33497742)
- Persistent Organic Pollutants promotes the reaction [Glutamic Acid results in increased glutathione metabolic process], in Cerebellum, Interneurons, Cells, Cultured (PMID 33497742)
- Persistent Organic Pollutants promotes the reaction [[Glutamic Acid results in increased glutathione metabolic process] which results in decreased abundance of Glutathione], in Cerebellum, Interneurons, Cells, Cultured (PMID 33497742)
- CGP 39551 inhibits the reaction [perfluorooctane sulfonic acid promotes the reaction [Glutamic Acid results in increased negative regulation of cellular metabolic process]], in Cerebellum, Interneurons, Cells, Cultured (PMID 33497742)
- CGP 39551 inhibits the reaction [Persistent Organic Pollutants promotes the reaction [Glutamic Acid results in increased negative regulation of cellular metabolic process]], in Cerebellum, Interneurons, Cells, Cultured (PMID 33497742)
- Dizocilpine Maleate inhibits the reaction [Glutamic Acid results in increased negative regulation of cellular metabolic process], in Cerebellum, Interneurons, Cells, Cultured (PMID 33497742)
- Dizocilpine Maleate inhibits the reaction [perfluorooctane sulfonic acid promotes the reaction [Glutamic Acid results in increased negative regulation of cellular metabolic process]], in Cerebellum, Interneurons, Cells, Cultured (PMID 33497742)
- Dizocilpine Maleate inhibits the reaction [Persistent Organic Pollutants promotes the reaction [Glutamic Acid results in increased negative regulation of cellular metabolic process]], in Cerebellum, Interneurons, Cells, Cultured (PMID 33497742)
- Glutamic Acid promotes the reaction [perfluorooctane sulfonic acid results in increased negative regulation of cellular metabolic process], in Cerebellum, Interneurons, Cells, Cultured (PMID 33497742)
- Glutamic Acid promotes the reaction [Persistent Organic Pollutants results in increased negative regulation of cellular metabolic process], in Cerebellum, Interneurons, Cells, Cultured (PMID 33497742)
- Glutamic Acid results in increased negative regulation of cellular metabolic process, in Cerebellum, Interneurons, Cells, Cultured (PMID 33497742)
- perfluorooctane sulfonic acid promotes the reaction [Glutamic Acid results in increased negative regulation of cellular metabolic process], in Cerebellum, Interneurons, Cells, Cultured (PMID 33497742)
- Persistent Organic Pollutants promotes the reaction [Glutamic Acid results in increased negative regulation of cellular metabolic process], in Cerebellum, Interneurons, Cells, Cultured (PMID 33497742)
- Dizocilpine Maleate inhibits the reaction [Glutamic Acid results in increased positive regulation of cytosolic calcium ion concentration], in Cerebellum, Interneurons, Cells, Cultured (PMID 33497742)
- Dizocilpine Maleate inhibits the reaction [perfluorooctane sulfonic acid promotes the reaction [Glutamic Acid results in increased positive regulation of cytosolic calcium ion concentration]], in Cerebellum, Interneurons, Cells, Cultured (PMID 33497742)
- Dizocilpine Maleate inhibits the reaction [Persistent Organic Pollutants promotes the reaction [Glutamic Acid results in increased positive regulation of cytosolic calcium ion concentration]], in Cerebellum, Interneurons, Cells, Cultured (PMID 33497742)
- Glutamic Acid results in increased positive regulation of cytosolic calcium ion concentration, in Cerebellum, Interneurons, Cells, Cultured (PMID 33497742)
- perfluorooctane sulfonic acid promotes the reaction [Glutamic Acid results in increased positive regulation of cytosolic calcium ion concentration], in Cerebellum, Interneurons, Cells, Cultured (PMID 33497742)
- Persistent Organic Pollutants promotes the reaction [Glutamic Acid results in increased positive regulation of cytosolic calcium ion concentration], in Cerebellum, Interneurons, Cells, Cultured (PMID 33497742)
